GMP biosynthesis in Thiobacillus denitrificans (strain ATCC 25259 / T1)

Class: Purine metabolism

Sub-pathway: GMP from XMP (L-Gln route)
Step 1 of 1: GMP synthase [glutamine-hydrolyzing], gene guaA (Tbd_1751), UniProt Q3SI29, EC 6.3.5.2
  XMP + L-glutamine + ATP + H2O = GMP + L-glutamate + AMP + diphosphate + 2 H(+) [RHEA:11680]
  Function: Catalyzes the synthesis of GMP from XMP.
  Evidence for the pathway: by sequence model
